Gluconeogenesis in Aedes togoi (Mosquito) (Ochlerotatus togoi)

Class: Carbohydrate biosynthesis

Member: Triosephosphate isomerase, gene Tpi, UniProt P92119, EC 5.3.1.1
  D-glyceraldehyde 3-phosphate = dihydroxyacetone phosphate [RHEA:18585]
  Evidence for the pathway: by sequence model
